Lamtor2 (MGI:MGI:1932697)
Organism: Mus musculus
Type: Gene Ontology causal activity model

Annotated activities:
- Lamtor2 acts causally upstream of or within protein localization to cell junction (occurs in focal adhesion; input Pxn) [mutant phenotype: PMID 24841562]
- Lamtor2 acts causally upstream of or within regulation of cell-substrate junction organization [sequence orthology: PMID 24841562]
- Lamtor2 acts causally upstream of or within positive regulation of MAPK cascade [direct assay: PMID 15263099]
- Lamtor2 acts causally upstream of or within regulation of cell-substrate junction organization (occurs in focal adhesion) [direct assay: PMID 24841562]
- Lamtor2 acts causally upstream of or within fibroblast migration [mutant phenotype: PMID 24841562]
Other statements:
- Lamtor2 (located in late endosome) [direct assay: PMID 15263099]